EC 4.6.1.1: adenylate cyclase (BRENDA) (part 18 of 25)
Reaction: ATP = 3',5'-cyclic AMP + diphosphate

Variants:
- AC1 mutant mouse, barrelless, lacks typical barrel cytoarchitecture, and displays presynaptic and postsynaptic functional defects at thalamocortical synapses, in which LTP induction and the developmental increase in AMPA receptor response at thalamocortical synapses are impaired. The barrel cortex phenotype of brl mice may be a consequence of AC1 disruption in cortical or subcortical regions; Mus musculus [Iwasato 2008]
- AC5-/- mice, all of the major behavioral effects of morphine, including locomotor activation, analgesia, tolerance, reward, and physical dependence and withdrawal symptoms, are attenuated. Sniffing, ptosis, teeth chattering, and body tremor are markedly reduced, diarrhea and paw tremor are not significantly different, the number of jumps is dramatically increased. Behavioral effects of selective micro or delta opioid receptor agonists are lost, behavioral effects of selective kappa opioid receptor agonists are unaffected. Loss of AC5 does not alter expression levels of opioid receptor transcripts; Mus musculus [Kim 2006]
- AC5-deficient (AC5-/-) mice, reduction of basal L-type Ca2+ currents is significantly less pronounced than in wild-type myocytes, isoproterenol effects on L-type Ca2+ currents are mitigated; Mus musculus [Rottlaender 2007]
- AC7-AC2 chimeric mutants, regardless of the origin of the N-terminal tail, C1b, M1, and M2 domains, the ethanol response of the mutant is similar to that of the parent isoform of AC, from which the C1a and C2 domains are derived; Rattus norvegicus [Yoshimura 2006]
- AC7AC3 chimeric mutants, exchange of the putative transmembrane domains, M1 and M2 or of the N-terminal tail has no effect on the ethanol response of enzyme activity; Homo sapiens, Rattus norvegicus [Yoshimura 2006]
- AC8 knockout mice show decreased Ca2+ -stimulated adenylate cyclase activity in the hippocampus, hypothalamus, thalamus, and brainstem, and exhibit little or no mossy fiber LTP, i.e. long-term potentiation, the long-lasting enhancement in communication between two neurons that results from stimulation. Short-term plasticity is also impaired in AC8 knockout mice. Double knockouts of both isozymes AC1 and AC8 also exhibit a nearly complete loss of mossy fiber long-term potentiation; Mus musculus [Sadana 2009]
- ACI-deletion mutants ACI.lambda1057 with reduced catalytic activity and ACI.lambda1094, which like mutant ACIlambda1057 is active and stimulated by Ca/CaM as well as ACI. Mutant ACII.lambda928 is catalytically inactive, mutant ACII.AA930 shows diminished activity, mutants ACII.AA925 or ACII.AA932 show no significant change in Gbetagamma-regulation; Bos taurus [Diel 2008]
- Adcy1-/- mice lack the type 1 adenylyl cyclase, no compensatory changes in the levels of transcripts encoding the related type 8 adenylyl cyclase isoform in retinas of mice deficient in AC1, phenotype of AC1-deficient mice, overview. A dysfunction of Ca2+/CaM-stimulated adenylyl cyclase activity in Drd4-/-mouse retina appears to be due primarily to low levels of expression of the AC1 and not to changes in CaM expression; Mus musculus [Jackson 2009]
- CyaA causes similar morphological changes in various cultured cell lines: L2, EBL, HEK293T, MC3T3-E1, NIH 3T3, and Vero cells are rounded by the toxin whereas Caco-2, Eph4, and MDCK cells are not, although all these cells show a significant elevation of the intracellular cAMP level in response to CyaA treatment. An inactive enzyme mutant does not cause cell form modifications in infected rats in contrast to the wild-type enzyme, overview; Bordetella pertussis [Ohnishi 2008]
- RNA interference knockdown of soluble adenylyl cyclase in mpkCCDc14 cells leads to a yield of about 60% knockdown of the predominant somatic soluble adenylyl cyclase isoforms of 50-53 kDa, also amiloride-sensitive Isc is inhibited to a comparable extent; Rattus norvegicus [Hallows 2009]
- RNAi against gene AC78C, but not against gene ACXE, depressed the sucrose response in gustatory receptor neurons; Drosophila melanogaster [Ueno 2008]
- RNAi is used to knockdown each of the four AC isozymes AC2, AC3, AC7, and AC9 specifically and individually in RAW 264.7 cells, bone marrow-derived macrophage from AC7 knockout mice are devoid of an sphingosine 1-phosphate effect on cAMP stimulated by Gs-dependent pathways, but exogenous expression of AC7, while not of AC2, is sufficient to recapitulate the sphingosine 1-phosphate/G13 effect on intracellular cAMP responses. Regulation of the Gs-stimulated cAMP responses by the Gi and Gq/Ca2+ pathways is affected in AC7-deficient cells, overview; Homo sapiens [Jiang 2008]
- aca-/rdeA- mutant cells with significant activity of ACB, which is not obscured by the presence of ACA, aca-/A15::ACG mutant cells, which express ACG; Dictyostelium discoideum [Alvarez-Curto 2007]
- construction and phenotypic characterization of a DELTAsac1 disruption strain, construction of single knockout mutants of the genes gsa and sac1, and DELTAgsa/DELTAsac1 double mutants and one DELTAgsa2/DELTAgsa3/DELTAsac1 triple mutant, phenotypes. While the single mutants show some reduction of fertility, double mutants DELTAgsa1/DELTAgsa2 and DELTAgsa1/DELTAgsa3 are completely sterile, overview; Sordaria macrospora [Kamerewerd 2008]
- construction of AC1 and AC1/8 double knockout mice, AC1 knockout mice exhibit reduced opiate, e.g. morphine, dependence on the basis of attenuated withdrawal, however, partially distinct withdrawal symptoms are affected in the two lines. The ability of chronic morphine to enhance the effect of forskolin on LC firing rates is completely abolished in AC8 and AC1/8 deficient mutants, morphine regulation of gene expression in locus coeruleus of AC1 KO mice, overview; Mus musculus [Zachariou 2008]
- construction of AC8 knockout and AC1/8 double knockout mice, that exhibit reduced opiate, e.g. morphine, dependence on the basis of attenuated withdrawal, however, partially distinct withdrawal symptoms are affected in the two lines. The ability of chronic morphine to enhance the effect of forskolin on LC firing rates is completely abolished in AC8 and AC1/8 deficient mutants, morphine regulation of gene expression in locus coeruleus of AC8 KO mice, overview; Mus musculus [Zachariou 2008]
- construction of a chimeric mutant dimer of AC2/AC5, which shows increased activation by GalphaS proteins as compared to the single isozymes AC2 and AC5, expression of the chimeric dimer elevates cAMP production in transfected cells 6fold, while that of the single isozymes each cause a 2fold increase in cAMP production, overview; Mus musculus [Baragli 2008]
- construction of a mutant strain expressing a version of Cyr1p with an N-terminal His-Flag-Myc tag under the control of the MET3 promoter; Candida albicans [Xu 2008]
- construction of male and female AC1/8 double knockout mice and AC5 knockout mice. AC1/AC8 double knockout mice are hypoactive, exhibit diminished sucrose preference, and display alterations in neurotrophic signaling, generally consistent with a prodepressant phenotype. Neither line of mice display alterations in hippocampal cell proliferation, but altered BDNF signaling, phenotypes, overview; Mus musculus [Krishnan 2008]
- construction of male and female AC1/8 double knockout mice. AC1/AC8 double knockout mice are hypoactive, exhibit diminished sucrose preference, and display alterations in neurotrophic signaling, generally consistent with a prodepressant phenotype. Neither line of mice display alterations in hippocampal cell proliferation, but altered BDNF signaling, phenotypes, overview; Mus musculus [Krishnan 2008]
- construction of male and female AC5 knockout mice. AC5KO mice show striking anxiolytic and antidepressant phenotypes on standard behavioral assays, phenotype, overview; Mus musculus [Krishnan 2008]
- construction of sAC knock-out mice containing an internal ribosome entry site-LacZ/neomycin cassette that replaces exons 2-4, deleting sequence encoding a portion of the C1 domain of sAC, the C1 domain combines with C2 to form the cyclase catalytic domain. RNA transcription proceeds through the inserted IRES-LacZ/neomycin cassette and mRNAencoding C2 is produced, but not the C1 region in testis of adult sAC-null mice, but due to the frameshift of the transgene intro the C2 portions of sAC are not translated and neither sAC protein nor its activity are detectable in testis and spermatozoa of knock-out animals, overview. sAC-null mice do not exhibit any obvious neurological deficits; Mus musculus [Moore 2008]
- construction of various truncated versions of isozyme AC6 lacking parts of the C-terminal domains C1 or C2, localization of the structural features required for interaction with lipid rafts, overview; Homo sapiens [Thangavel 2009]
- deletion in the shoulder domain of the holoenzyme, linking of the two adjoining Calpha positions of residues Ala93 and His103, which are 4.6 A apart, mutant enzyme is 7fold more active at pH 8.0 compared to the wild-type enzyme, and shows only a residual 3fold activation at pH 5.5. When the entire shoulder domain is deleted, residues Asp62 to Arg105, the phenotype is similar. This deletion joins the Calpha positions of residues Gly61 and Ala106, which are 6.4 A apart in the wild-type structure; Mycobacterium tuberculosis [Findeisen 2007]
- deletion of CyaC reduces cellular cAMP levels to 25% of wild-type, in the mutant cells cAMP levels are not lowered by light as in wild-type cells, but stay constant; Nostoc sp. PCC 7120 = FACHB-418 [Linder 2006]
- deletion of a 12TM domain of ACA, does not perturb cAMP secretion; Dictyostelium discoideum [Willoughby 2007]
- deletion of sAC, leads to inhibition of sperm mobility, animals are infertile, AC3 knockout mice, exhibit peripheral and behavioral anosmia; Mus musculus [Willoughby 2007]
- disruption of a class IIIb AC gene results in strong attenuation; Pseudomonas aeruginosa [Linder 2006]
- disruption of the catalytic domain of CyaC significantly increases symbiotic competency with the symbiotic partner Blasia pusilla, whereas reduced infectivity is observed in a mutant disrupted close to the 6 N-terminus of CyaC. Total cellular cAMP levels are significantly reduced in both mutants; Nostoc punctiforme [Chapman 2007]
- double knockouts of both isozymes AC1 and AC8 exhibit a nearly complete loss of mossy fiber long-term potentiation; Mus musculus [Sadana 2009]
- downregulation of the cyaA gene leads to reduced virulence of the organism, e.g. strain 253, in C57BL/6 mice, overview. The cya locus, which encodes, activates, and secretes CyaA, is replaced by an operon ptp, predicted to encode peptide transport proteins, in strain 253, genotyping and phylogenetic analysis, overview; Bordetella bronchiseptica [Buboltz 2008]
- from Ala232 N-terminal truncated mutant has much lower enzyme activity compared with the wild type, significant reduction in the apparent Vmax with no appreciable change in the apparent K' for ATP; Mycobacterium tuberculosis [Ketkar 2006]
- generation of Plasmodium berghei parasites deficient in adenylyl cyclase alpha, ACa. The ACalpha-deficient sporozoites do not exocytose in response to migration through host cells and present more than 50% impaired hepatocyte infectivity in vivo compared to wild-type parasites, phenotype, overview; Plasmodium berghei [Ono 2008]
- generation of transgenic mice with disrupted AC5 or overexpressing AC5, the latter type shows less decreased heart rate in later phases within one parabola, the inverse heart rate is more variable in AC5 knockout mice and less variable in AC5 overexpressing mice compared to wild-type mice, overview; Mus musculus [Okumura 2008]
- genetic deletion of the second through fourth coding exons in Sacytm1Lex/Sacytm1Lex knockout mice, deficient in sperm soluble isozyme, results in a male sterile phenotype, the soluble isozymes from brain are not affected, overview; Rattus norvegicus [Farrell 2008b]
- genetic disruption of adenylyl cyclase type 5 in mice leads to one-third longer live spans of the mutant mice compared to the wild-type mice, and protection from aging-induced, pressure overload-induced and catecholamine-induced stresses, AC5 KO mice are protected from the osteoporosis of aging, overview; Mus musculus [Vatner 2009]
- homozygous mutants AC1KO, AC8KO and AC1/AC8KO; Mus musculus [Conti 2007]
- in cells from mice doubly deficient in isozymes AC1 and AC8, the baseline percentage of active synapses is only modestly reduced compared with wild-type synapses, and forskolin unsilencing is similar in the two genotypes, but after strong presynaptic silencing, recovery of normal function is strongly inhibited in AC1/AC8-deficient synapses, the entire recovery phenotype of the double null is reproduced in AC8-deficient but not in AC1-deficient cells, overview; Mus musculus [Moulder 2008]
- increase of Fmr1 mRNA is attenuated in ACC slices from AC1 KO mice compared to wild-type mice, and induced phosphorylation of CREB is significantly attenuated in ACC slices from AC1 KO mice compared with WT mice; Mus musculus [Wang 2008]
- knock-out strain lacking Rv1625c is as virulent as the wild-type strain in the mouse model of tuberculosis infection; Mycobacterium tuberculosis [Shenoy 2006]
- knockout of sAC in mice causes male sterility by impaired sperm motility, while spermatogenesis is not affected; Mus musculus [Linder 2006]
- mice deficient in AC1, are resistant to glutamate-induced neuronal toxicity, double knock-out AC1 and AC8 mice, show long lasting long-term potentiation and memory deficits that are greater in animals lacking both AC1 and AC8, when compared to animals deficient in only a single isoform. Behavioral responses to inflammatory stimuli that appear to involve N-methyl-D-aspartate receptor pathways are markedly reduced in double knockouts and AC1-/- mice. AC1-/- mice are resistant to glutamate-induced neuronal toxicity; Mus musculus [Watts 2007]
- mice lacking AC5 display strong reductions in anxiety-like behavior in several paradigms. This anxiolytic behavior in AC5-deficient mice is reduced by the D1 receptor antagonist SCH23390 and enhanced by the D1 dopamine receptor agonist, dihydrexidine or DHX. DHX-stimulated c-fos induction was enhanced in the dorso-medial striatum and NAc in AC5-deficient mice, phenotype, overview. siRNA-mediated inhibition of AC5 levels within the NAc is sufficient to produce an anxiolytic-like response, causing upregulation of prodynorphin and downregulation of cholecystokinin in the NAc of AC5-deficient mice, the effect is reversible by administration of nor-binaltorphimine, a kappa opioid receptor antagonist, or CCK-8s, a CCK receptor agonist, overview; Mus musculus [Kim 2008]
- mice overexpressing AC1 show superior remote contextual memory even though they exhibit normal hippocampus-dependent contextual memory, AC1 knockout mice show lower remote memory 11 weeks, but not within the first 5 weeks, after training compared with wild-type mice, phenotypes, overview; Mus musculus [Shan 2008]
- mice with collecting duct-specific deletion of endothelin-1, mRNA or protein levels of AC3 not affected, increased protein levels of AC5/6, AC5 and AC6 mRNA levels are unchanged, show enhanced vasopressin-stimulated cAMP accumulation; Mus musculus [Strait 2007]
- mutant ACVIdeltaN, shows a much lower activity as compared with full-length ACVI, but its stimulated activity is about 4fold higher than the corresponding control activity, activities of the recombinant, engineered, soluble forms of ACV and ACVI, which lack the N termini, are not enhanced by Gbetagamma subunits. Deletion of residues 77-151, but not 1-76, in the N-terminal region of ACVI obliterates the ability of Gbetagamma subunits to conditionally stimulate the enzyme; Homo sapiens [Gao 2007]
- mutants lacking either filamentous haemagglutinin or ACT (strain Bp3183) show significantly decreased adherence to human epithelial respiratory cells, lack of ACT does not affect filamentous haemagglutinin cellular expression, attachment level of the ACT-deficient mutant to A549 cells is not affected by the presence of heparin; Bordetella pertussis [Perez Vidakovics 2006]
- mutation of N342 does not affect adenylyl cyclase activity in Rv1900c; Mycobacterium tuberculosis [Shenoy 2006]
- mutation of either His572 or Asp895 greatly reduces AC activity; Arthrospira platensis [Linder 2006]
- sAC-/- spermatozoa, adenylyl cyclase activity and cAMP content are greatly diminished and are undetectable after sperm purification. HCO3- is unable to rapidly accelerate the flagellar beat or facilitate evoked Ca2+ entry into sAC-/- spermatozoa. However, sAC-/- sperm fertilize zona-free oocytes; Mus musculus [Xie 2006]
- sixteen single-nucleotide polymorphisms distributed throughout the ADCY10 gene are genotyped in two healthy groups of American whites: 1692 premenopausal women and 715 men, genotype association with bone mineral density phenotypes, overview; Homo sapiens [Ichikawa 2009]
- sperm from Sacy null mice are immotile or weakly motile, but their motility is activated by the cAMP analogues N6,2'-O-dibutyryladenosine 3',5'-cyclic monophosphate and adenosine 3',5'-cyclic monophosphate acetoxymethyl ester activated motility. Ca2+ cannot substitute for cAMP analogues in activating motility in the mutant, overview; Mus musculus [Marquez 2008]
- strain lacking the Rv1264-like cyclase is unable to execute an apparently cAMP and acid pH-dependent differentiation pathway; Streptomyces coelicolor [Shenoy 2006]
- the Ca2+-stimulated enzyme activity is significantly reduced in the hippocampus of isozyme AC1 KO mice and totally lost in double-knockout AC1/AC8 mutant mice, phenotypes, overview; Mus musculus [Zhang 2008]
- the Ca2+-stimulated enzyme activity is significantly reduced in the hippocampus of isozyme AC8 KO mice and totally lost in double-knockout AC1/AC8 mutant mice, isozyme AC8 KO mice display more dramatic impairments for the improvement in escape latency, saving time, and trial numbers needed to reach the escape latency criterion of 20 s compared to wild-type mice, phenotypes, overview; Mus musculus [Zhang 2008]
- the CyaA mutant with a Cys/Thr insertion at amino acids 188/189 is unable to kill J774 mouse macrophage-like cells at a concentration as high as 0.010 mg/ml, yet lytic activity towards erythrocytes is retained. Binding of a monoclonal antibody distal to the inactivated catalytic site restored cytotoxicity towards J774 cells and further enhances haemolytic activity, construction of mutant CyaA* lacking adenylate cyclase enzymatic activity, and of non-acylated forms of wild-type CyaA and mutant CyaA*, proCyaA and proCyaA*, CyaA* is as cytotoxic towards J774.2 cells as CyaA and mediates cell killing at a faster rate than CyaA at higher concentration than 0.0001 mg/ml. Non-acylated mutant proCyaA* has no detectable cytotoxic or apoptotic activity. A 500fold higher concentration of non-acylated or mutant CyaA is necessary for inhibition of the zymosan-stimulated oxidative burst; Bordetella pertussis [Cheung 2009]
- the basal phosphorylation levels of CREB are not changed in ACC slices from AC8 KO mice; Mus musculus [Wang 2008]
- the learning mutant rutabaga, i.e. rut, shows reduced synaptic strength and precision compared to the wild-type enzyme, rut motor terminals display greatly increased variability among corresponding terminal branches of different larval neuromuscluar junctions of different samples, defects in rut adenylyl cyclase results in reduced Ca2+ currents in the nerve terminal, phenotype, overview; Drosophila melanogaster [Ueda 2008]
- transgenic mice that express a mutant, constitutively active inhibitory G protein, Galpha12, in principal neurons of the forebrain, show markedly enhanced long-term depression and impaired late-phase long-term potentiation at Schaffer collateral synapses, with no associated differences in input/output relations, paired-pulse facilitation, or NMDA receptor-gated conductances; Mus musculus [Bailey 2008]
- truncated version of Cya1 consisting of amino acids 95 to 338, mutant with significant lower specific activity; Synechocystis sp. [Masuda 2005]
- upon insertion of the N-terminal adenylyl cyclase domain of Bordetella pertussis CyaA to its targeted eukaryotic cells, target cell calmodulin binds to this domain tightly with high affinity, the interaction activates the adenylyl cyclase activity of CyaA leading to a rise in intracellular cAMP levels to disrupt normal cellular signaling, the complex formation between N-CaM and CyaA contributes a 400fold increase of binding affinity between CyaA and CaM; Bordetella pertussis [Guo 2008]
- A197T (the mutant shows increased activity compared to the wild type enzyme); Pseudomonas aeruginosa [Topal 2012]
- A225C (a CyaA 1-373 mutant); Bordetella pertussis [Guo 2008]
- A94C (a CyaA 1-373 mutant); Bordetella pertussis [Guo 2008]
- C83A (the mutation results in moderate to sharp decreases in activity in the presence of 10 mM Mn2+ or 20 mM Mg2+); Yersinia pestis [Gallagher 2011]
- D114A (site-directed mutagenesis, the almost inactive mutant shows highly reduced activity compared to the wild-type enzyme); Escherichia coli [Linder 2008]
- D116A (site-directed mutagenesis, the almost inactive mutant shows highly reduced activity compared to the wild-type enzyme); Escherichia coli [Linder 2008]
- D143A (does not crystallize); Yersinia pestis [Smith 2006]
- D147A (Rv1647 mutant, mutation of first metal-binding residue, barely active); Mycobacterium tuberculosis [Shenoy 2006]
- D200N (mutant shows no activation on light exposure); Oscillatoria acuminata [Ohki 2016]
- D212N (mutant with no detectable enzyme activity); Pseudomonas aeruginosa [Yahr 1998]
- D214N (mutant with no detectable enzyme activity); Pseudomonas aeruginosa [Yahr 1998]
- D241C (Rv1647 mutant, mutation of C1-like substrate specifying residues, barely active, does not lead to a gain in guanylyl cyclase activity); Mycobacterium tuberculosis [Shenoy 2006]
- D256A (Rv1625c mutant, mutation of the metal-binding residue, leads to significant decrease in adenylyl cyclase activity, can not reconstitute activity with C1 or C2 domains of the mammalian adenylyl cyclase isoforms or with Rv1647); Mycobacterium tuberculosis [Shenoy 2006]
- D256A/D300A (mixture of artificial C2-like mutants of Rv1625c, reconstitutes an active enzyme); Mycobacterium tuberculosis [Shenoy 2006]
- D300A (Rv1625c mutant, mutation of the metal-binding residue, leads to significant decrease in adenylyl cyclase activity, can heterodimerize and reconstitute activity with the Paramaecium guanylyl cyclase C1-like domain, can not reconstitute activity with C1 or C2 domains of the mammalian adenylyl cyclase isoforms or with Rv1647); Mycobacterium tuberculosis [Shenoy 2006]
- D300A (site-directed mutagenesis, the mutant shows highly reduced activity compared to the wild-type enzyme); Escherichia coli [Linder 2008]
- D365A (Rv1625c mutant, mutation of the substrate specifying residue, leads to significant decrease in adenylyl cyclase activity, can not reconstitute activity with C1 or C2 domains of the mammalian adenylyl cyclase isoforms or with Rv1647); Mycobacterium tuberculosis [Shenoy 2006]
- D365C (0.06% of wild-type activity, mutant displays classical Michaelis-Menten kinetics, in contrast to the sigmoidal kinetics of the wild-type); Mycobacterium tuberculosis [Shenoy 2003]
- D365C (Rv1625c mutant, does not result in a gain of guanylyl cyclase activity, but leads to severely compromised adenylyl cyclase activity); Mycobacterium tuberculosis [Shenoy 2006]
- D396A (almost no activity); Rattus norvegicus [Tesmer 1999]
- D396A/D440A (no activity); Rattus norvegicus [Tesmer 1999]
- D396A/D440N (no activity); Rattus norvegicus [Tesmer 1999]
- D396N (almost no activity); Rattus norvegicus [Tesmer 1999]
- D396N/D440A (no activity); Rattus norvegicus [Tesmer 1999]
- D396N/D440N (no activity); Rattus norvegicus [Tesmer 1999]
- D414B (mutant does not show increased cAMP levels); Escherichia coli [Crasnier 1990]

References:
[Crasnier 1990] Crasnier, M.; Danchin, A. Characterization of Escherichia coli adenylate cyclase mutants with modified regulation (1990), J. Gen. Microbiol., 136, 1825-1831.
[Shenoy 2003] Shenoy, A.R.; Srinivasan, N.; Subramaniam, M.; Visweswariah, S.S. Mutational analysis of the Mycobacterium tuberculosis Rv1625c adenylyl cyclase: residues that confer nucleotide specificity contribute to dimerization (2003), FEBS Lett., 545, 253-259.
[Tesmer 1999] Tesmer, J.J.G.; Sunahara, R.K.; Johnson, R.A.; Gosselin, G.; Gilman, A.G.; Sprang, S.R. Two-metal-ion catalysis in adenylyl cyclase (1999), Science, 285, 756-760.
[Masuda 2005] Masuda, S.; Ono, T.a. Adenylyl cyclase activity of Cya1 from the cyanobacterium Synechocystis sp. strain PCC 6803 is inhibited by bicarbonate (2005), J. Bacteriol., 187, 5032-5035.
[Ketkar 2006] Ketkar, A.D.; Shenoy, A.R.; Ramagopal, U.A.; Visweswariah, S.S.; Suguna, K. A Structural Basis for the Role of Nucleotide Specifying Residues in Regulating the Oligomerization of the Rv1625c Adenylyl Cyclase from M. tuberculosis (2006), J. Mol. Biol., 356, 904-916.
[Yahr 1998] Yahr, T.L.; Vallis, A.J.; Hancock, M.K.; Barbieri, J.T.; Frank, D.W. ExoY, an adenylate cyclase secreted by the Pseudomonas aeruginosa type III system (1998), Proc. Natl. Acad. Sci. USA, 95, 13899-13904.
[Smith 2006] Smith, N.; Kim, S.K.; Reddy, P.T.; Gallagher, D.T. Crystallization of the class IV adenylyl cyclase from Yersinia pestis (2006), Acta Crystallogr. Sect. F, 62, 200-204.
[Yoshimura 2006] Yoshimura, M.; Pearson, S.; Kadota, Y.; Gonzalez, C.E. Identification of ethanol responsive domains of adenylyl cyclase (2006), Alcohol. Clin. Exp. Res., 30, 1824-1832.
[Alvarez-Curto 2007] Alvarez-Curto, E.; Weening, K.E.; Schaap, P. Pharmacological profiling of the Dictyostelium adenylate cyclases ACA, ACB and ACG (2007), Biochem. J., 401, 309-316.
[Diel 2008] Diel, S.; Beyermann, M.; Navarro Llorens, J.M.; Wittig, B.; Kleuss, C. Two Interaction Sites on Mammalian Adenylyl Cyclase Type I and II: modulation by calmodulin and Gbetagamma (2008), Biochem. J., 411, 449-456.
[Strait 2007] Strait, K.A.; Stricklett, P.K.; Kohan, D.E. Altered collecting duct adenylyl cyclase content in collecting duct endothelin-1 knockout mice (2007), BMC Nephrol., 8, 8.
[Linder 2006] Linder, J.U. Class III adenylyl cyclases: molecular mechanisms of catalysis and regulation (2006), Cell. Mol. Life Sci., 63, 1736-1751.
[Xie 2006] Xie, F.; Garcia, M.A.; Carlson, A.E.; Schuh, S.M.; Babcock, D.F.; Jaiswal, B.S.; Gossen, J.A.; Esposito, G.; van Duin, M.; Conti, M. Soluble adenylyl cyclase (sAC) is indispensable for sperm function and fertilization (2006), Dev. Biol., 296, 353-362.
[Shenoy 2006] Shenoy, A.R.; Visweswariah, S.S. Mycobacterial adenylyl cyclases: biochemical diversity and structural plasticity (2006), FEBS Lett., 580, 3344-3352.
[Perez Vidakovics 2006] Perez Vidakovics, M.L.; Lamberti, Y.; van der Pol, W.L.; Yantorno, O.; Rodriguez, M.E. Adenylate cyclase influences filamentous haemagglutinin-mediated attachment of Bordetella pertussis to epithelial alveolar cells (2006), FEMS Immunol. Med. Microbiol., 48, 140-147.
[Chapman 2007] Chapman, K.E.; Duggan, P.S.; Billington, N.A.; Adams, D.G. Mutation at different sites in the Nostoc punctiforme cyaC gene, encoding the multiple domain enzyme adenylate cyclase, results in different levels of infection of the host plant Blasia pusilla (2007), J. Bacteriol., 190, 1843-1847.
[Gao 2007] Gao, X.; Sadana, R.; Dessauer, C.W.; Patel, T.B. Conditional stimulation of type V and VI adenylyl cyclases by G protein betagamma subunits (2007), J. Biol. Chem., 282, 294-302.
[Findeisen 2007] Findeisen, F.; Linder, J.U.; Schultz, A.; Schultz, J.E.; Bruegger, B.; Wieland, F.; Sinning, I.; Tews, I. The structure of the regulatory domain of the adenylyl cyclase Rv1264 from Mycobacterium tuberculosis with bound oleic acid (2007), J. Mol. Biol., 369, 1282-1295.
[Rottlaender 2007] Rottlaender, D.; Matthes, J.; Vatner, S.F.; Seifert, R.; Herzig, S. Functional adenylyl cyclase inhibition in murine cardiomyocytes by 2(3)-O-(N-methylanthraniloyl)-guanosine 5-[gamma-thio]triphosphate (2007), J. Pharmacol. Exp. Ther., 321, 608-615.
[Watts 2007] Watts, V.J. Adenylyl cyclase isoforms as novel therapeutic targets: an exciting example of excitotoxicity neuroprotection (2007), Mol. Interv., 7, 70-73.
[Conti 2007] Conti, A.C.; Maas, J.W.; Muglia, L.M.; Dave, B.A.; Vogt, S.K.; Tran, T.T.; Rayhel, E.J.; Muglia, L.J. Distinct regional and subcellular localization of adenylyl cyclases type 1 and 8 in mouse brain (2007), Neuroscience, 146, 713-729.
[Willoughby 2007] Willoughby, D.; Cooper, D.M. Organization and Ca2+ regulation of adenylyl cyclases in cAMP microdomains (2007), Physiol. Rev., 87, 965-1010.
[Kim 2006] Kim, K.S.; Lee, K.W.; Lee, K.W.; Im, J.Y.; Yoo, J.Y.; Kim, S.W.; Lee, J.K.; Nestler, E.J.; Han, P.L. Adenylyl cyclase type 5 (AC5) is an essential mediator of morphine action (2006), Proc. Natl. Acad. Sci. USA, 103, 3908-3913.
[Linder 2008] Linder, J.U. Structure-function relationships in Escherichia coli adenylate cyclase (2008), Biochem. J., 415, 449-454.
[Zachariou 2008] Zachariou, V.; Liu, R.; LaPlant, Q.; Xiao, G.; Renthal, W.; Chan, G.C.; Storm, D.R.; Aghajanian, G.; Nestler, E.J. Distinct roles of adenylyl cyclases 1 and 8 in opiate dependence: behavioral, electrophysiological, and molecular studies (2008), Biol. Psychiatry, 63, 1013-1021.
[Krishnan 2008] Krishnan, V.; Graham, A.; Mazei-Robison, M.S.; Lagace, D.C.; Kim, K.S.; Birnbaum, S.; Eisch, A.J.; Han, P.L.; Storm, D.R.; Zachariou, V.; Nestler, E.J. Calcium-sensitive adenylyl cyclases in depression and anxiety: behavioral and biochemical consequences of isoform targeting (2008), Biol. Psychiatry, 64, 336-343.
[Ichikawa 2009] Ichikawa, S.; Koller, D.L.; Curry, L.R.; Lai, D.; Xuei, X.; Edenberg, H.J.; Hui, S.L.; Peacock, M.; Foroud, T.; Econs, M.J. Association of adenylate cyclase 10 (ADCY10) polymorphisms and bone mineral density in healthy adults (2009), Calcif. Tissue Int., 84, 97-102.
[Xu 2008] Xu, X.L.; Lee, R.T.; Fang, H.M.; Wang, Y.M.; Li, R.; Zou, H.; Zhu, Y.; Wang, Y. Bacterial peptidoglycan triggers Candida albicans hyphal growth by directly activating the adenylyl cyclase Cyr1p (2008), Cell Host Microbe, 4, 28-39.
[Baragli 2008] Baragli, A.; Grieco, M.L.; Trieu, P.; Villeneuve, L.R.; Hebert, T.E. Heterodimers of adenylyl cyclases 2 and 5 show enhanced functional responses in the presence of Galpha s (2008), Cell. Signal., 20, 480-492.
[Thangavel 2009] Thangavel, M.; Liu, X.; Sun, S.Q.; Kaminsky, J.; Ostrom, R.S. The C1 and C2 domains target human type 6 adenylyl cyclase to lipid rafts and caveolae (2009), Cell. Signal., 21, 301-308.
[Vatner 2009] Vatner, S.F.; Yan, L.; Ishikawa, Y.; Vatner, D.E.; Sadoshima, J. Adenylyl cyclase type 5 disruption prolongs longevity and protects the heart against stress (2009), Circ. J., 73, 195-200.
[Ueno 2008] Ueno, K.; Kidokoro, Y. Adenylyl cyclase encoded by AC78C participates in sugar perception in Drosophila melanogaster (2008), Eur. J. Neurosci., 28, 1956-1966.
[Ohnishi 2008] Ohnishi, H.; Miyake, M.; Kamitani, S.; Horiguchi, Y. The morphological changes in cultured cells caused by Bordetella pertussis adenylate cyclase toxin (2008), FEMS Microbiol. Lett., 279, 174-179.
[Kamerewerd 2008] Kamerewerd, J.; Jansson, M.; Nowrousian, M.; Poeggeler, S.; Kueck, U. Three alpha-subunits of heterotrimeric G proteins and an adenylyl cyclase have distinct roles in fruiting body development in the homothallic fungus Sordaria macrospora (2008), Genetics, 180, 191-206.
[Okumura 2008] Okumura, S.; Tsunematsu, T.; Bai, Y.; Jiao, Q.; Ono, S.; Suzuki, S.; Kurotani, R.; Sato, M.; Minamisawa, S.; Umemura, S.; Ishikawa, Y. Type 5 adenylyl cyclase plays a major role in stabilizing heart rate in response to microgravity induced by parabolic flight (2008), J. Appl. Physiol., 105, 173-179.
[Buboltz 2008] Buboltz, A.M.; Nicholson, T.L.; Parette, M.R.; Hester, S.E.; Parkhill, J.; Harvill, E.T. Replacement of adenylate cyclase toxin in a lineage of Bordetella bronchiseptica (2008), J. Bacteriol., 190, 5502-5511.
[Jiang 2008] Jiang, L.I.; Collins, J.; Davis, R.; Fraser, I.D.; Sternweis, P.C. Regulation of cAMP responses by the G12/13 pathway converges on adenylyl cyclase VII (2008), J. Biol. Chem., 283, 23429-23439.
[Guo 2008] Guo, Q.; Jureller, J.E.; Warren, J.T.; Solomaha, E.; Florian, J.; Tang, W.J. Protein-protein docking and analysis reveal that two homologous bacterial adenylyl cyclase toxins interact with calmodulin differently (2008), J. Biol. Chem., 283, 23836-23845.
[Hallows 2009] Hallows, K.R.; Wang, H.; Edinger, R.S.; Butterworth, M.B.; Oyster, N.M.; Li, H.; Buck, J.; Levin, L.R.; Johnson, J.P.; Pastor-Soler, N.M. Regulation of epithelial Na+ transport by soluble adenylyl cyclase in kidney collecting duct cells (2009), J. Biol. Chem., 284, 5774-5783.
[Kim 2008] Kim, K.S.; Lee, K.W.; Baek, I.S.; Lim, C.M.; Krishnan, V.; Lee, J.K.; Nestler, E.J.; Han, P.L. Adenylyl cyclase-5 activity in the nucleus accumbens regulates anxiety-related behavior (2008), J. Neurochem., 107, 105-115.
[Jackson 2009] Jackson, C.R.; Chaurasia, S.S.; Zhou, H.; Haque, R.; Storm, D.R.; Michael Iuvone, P. Essential roles of dopamine D4 receptors and the type 1 adenylyl cyclase in photic control of cyclic AMP in photoreceptor cells (2009), J. Neurochem., 109, 148-157.
[Ueda 2008] Ueda, A.; Wu, C.F. Role of rut adenylyl cyclase in the ensemble regulation of presynaptic terminal excitability: reduced synaptic strength and precision in a Drosophila memory mutant (2008), J. Neurogenet., 23, 185-199.
[Shan 2008] Shan, Q.; Chan, G.C.; Storm, D.R. Type 1 adenylyl cyclase is essential for maintenance of remote contextual fear memory (2008), J. Neurosci., 28, 12864-12867.
[Moore 2008] Moore, S.W.; Lai Wing Sun, K.; Xie, F.; Barker, P.A.; Conti, M.; Kennedy, T.E. Soluble adenylyl cyclase is not required for axon guidance to netrin-1 (2008), J. Neurosci., 28, 3920-3924.
[Wang 2008] Wang, H.; Wu, L.J.; Zhang, F.; Zhuo, M. Roles of calcium-stimulated adenylyl cyclase and calmodulin-dependent protein kinase IV in the regulation of FMRP by group I metabotropic glutamate receptors (2008), J. Neurosci., 28, 4385-4397.
[Zhang 2008] Zhang, M.; Moon, C.; Chan, G.C.; Yang, L.; Zheng, F.; Conti, A.C.; Muglia, L.; Muglia, L.J.; Storm, D.R.; Wang, H. Ca-stimulated type 8 adenylyl cyclase is required for rapid acquisition of novel spatial information and for working/episodic-like memory (2008), J. Neurosci., 28, 4736-4744.
[Moulder 2008] Moulder, K.L.; Jiang, X.; Chang, C.; Taylor, A.A.; Benz, A.M.; Conti, A.C.; Muglia, L.J.; Mennerick, S. A specific role for Ca2+-dependent adenylyl cyclases in recovery from adaptive presynaptic silencing (2008), J. Neurosci., 28, 5159-5168.
[Iwasato 2008] Iwasato, T.; Inan, M.; Kanki, H.; Erzurumlu, R.S.; Itohara, S.; Crair, M.C. Cortical adenylyl cyclase 1 is required for thalamocortical synapse maturation and aspects of layer IV barrel development (2008), J. Neurosci., 28, 5931-5943.
[Bailey 2008] Bailey, C.P.; Nicholls, R.E.; Zhang, X.L.; Zhou, Z.Y.; Mueller, W.; Kandel, E.R.; Stanton, P.K. Galpha(i2) inhibition of adenylate cyclase regulates presynaptic activity and unmasks cGMP-dependent long-term depression at Schaffer collateral-CA1 hippocampal synapses (2008), Learn. Mem., 15, 261-270.
[Cheung 2009] Cheung, G.Y.; Kelly, S.M.; Jess, T.J.; Prior, S.; Price, N.C.; Parton, R.; Coote, J.G. Functional and structural studies on different forms of the adenylate cyclase toxin of Bordetella pertussis (2009), Microb. Pathog., 46, 36-42.
[Sadana 2009] Sadana, R.; Dessauer, C.W. Physiological roles for G protein-regulated adenylyl cyclase isoforms: insights from knockout and overexpression studies (2009), Neurosignals, 17, 5-22.
[Farrell 2008b] Farrell, J.; Ramos, L.; Tresguerres, M.; Kamenetsky, M.; Levin, L.R.; Buck, J. Somatic soluble adenylyl cyclase isoforms are unaffected in Sacy tm1Lex/Sacy tm1Lex knockout mice (2008), PLoS ONE, 3, e3251.
[Ono 2008] Ono, T.; Cabrita-Santos, L.; Leitao, R.; Bettiol, E.; Purcell, L.A.; Diaz-Pulido, O.; Andrews, L.B.; Tadakuma, T.; Bhanot, P.; Mota, M.M.; Rodriguez, A. Adenylyl cyclase alpha and cAMP signaling mediate Plasmodium sporozoite apical regulated exocytosis and hepatocyte infection (2008), PLoS Pathog., 4, e1000008.
[Marquez 2008] Marquez, B.; Suarez, S.S. Soluble adenylyl cyclase is required for activation of sperm but does not have a direct effect on hyperactivation (2008), Reprod. Fertil. Dev., 20, 247-252.
[Gallagher 2011] Gallagher, D.T.; Kim, S.K.; Robinson, H.; Reddy, P.T. Active-site structure of class IV adenylyl cyclase and transphyletic mechanism (2011), J. Mol. Biol., 405, 787-803.
[Topal 2012] Topal, H.; Fulcher, N.B.; Bitterman, J.; Salazar, E.; Buck, J.; Levin, L.R.; Cann, M.J.; Wolfgang, M.C.; Steegborn, C. Crystal structure and regulation mechanisms of the CyaB adenylyl cyclase from the human pathogen Pseudomonas aeruginosa (2012), J. Mol. Biol., 416, 271-286.
[Ohki 2016] Ohki, M.; Sugiyama, K.; Kawai, F.; Tanaka, H.; Nihei, Y.; Unzai, S.; Takebe, M.; Matsunaga, S.; Adachi, S.; Shibayama, N.; Zhou, Z.; Koyama, R.; Ikegaya, Y.; Takahashi, T.; Tame, J.R.; Iseki, M.; Park, S.Y. Structural insight into photoactivation of an adenylate cyclase from a photosynthetic cyanobacterium (2016), Proc. Natl. Acad. Sci. USA, 113, 6659-6664 .